Organism: Homo sapiens

Components:
MASP1 processed chain (Mannan-binding lectin serine protease 1, UniProt P48740-PRO_0000027593)
MASP1 processed chain (Mannan-binding lectin serine protease 1, UniProt P48740-PRO_0000027594)
FCN2 (Ficolin-2, UniProt Q15485)

EC: 3.4.21
PDB structures: 3gov, 3dem, 4r9t, 4aqb, 4r9j, 2j3o, 2j0g, 2j3u, 2j0h, 2j3g, 2j2p, 2j0y, 4nyt, 2j3f, 2j1g
Evidence: biological system reconstruction evidence based on inference from background scientific knowledge used in manual assertion (ECO:0005547)
References: PMID 17938215, PMID 25447524, PMID 17215869, PMID 10679061, PMID 26489954

Complex: FCN2-MASP1 lectin-protease complex
Complex Portal accession: CPX-6178
Also called: L-Ficolin complex; Ficolin-2 complex

Calcium-dependent pattern-recognition receptor and serine protease complex of the lectin pathway (LP) of complement activation. Activates the LP by binding sugar moieties and acetyl groups of pathogen-associated molecular patterns (PAMPs) displayed on microbes via the lectin FCN2 subcomplex. Binds preferentially to heparin, N-acetylglucosamines (GlcNAc), sulfate and phosphate groups as well as DNA. Mainly expressed in liver. MASP1 protease is probably activated by cleavage by a MASP1 from a neighbouring FCN2-MASP1 complex and in turn cleaves and activates MASP2 protease in FCN2-MASP2 complex (CPX-6238) and complement precursor C4 (P0C0L4).

Properties: Three identical, fibrinogen-like coiled-coil helices of FCN2 form stable trimers that associate in their N-terminal half to form a stalk and terminate in a C-terminal globular domain. These trimers may further oligomerize through their N‐terminal regions. The collagen‐like triple helix domain provides the interaction site for MASPs. MASP1 protruding from this complex probably binds and activates MSAP2 protease in FCN2-MASP2 complex (CPX-6238) possibly forming a larger complex. MASP1 is activated by proteolytic cleavage into a heavy and light chain which remain bound to each other within the larger complex. MASP-3 (P48740-2) and MAp44 (P48740-3) are isoforms of MASP1. Although MASP-3 contains a MASP-like catalytic domain and can bind MBL2 it may not be functionally active. Both proteins may act as accessory proteins of this complex.

Gene Ontology: calcium ion binding (GO:0005509); extracellular space (GO:0005615); carbohydrate binding (GO:0030246); pattern recognition receptor activity (GO:0038187); extrinsic component of external side of plasma membrane (GO:0031232); cell surface pattern recognition receptor signaling pathway (GO:0002752); complement activation, lectin pathway (GO:0001867); serine-type endopeptidase activity (GO:0004252); proteolysis (GO:0006508); serine-type endopeptidase complex (GO:1905370); positive regulation of opsonization (GO:1903028); DNA binding (GO:0003677)